# High-throughput cluster 116
Organism: Saccharomyces cerevisiae S288C
Source: YHTP2008, clusters from affinity purification and mass spectrometry

Subunits:
- BCY1
- TPK1
- TPK2
- TPK3

Related known complex: cAMP-dependent protein kinase complex